A mathematical model

Component cell
  values: V = -85.5688 millivolt, stim_start = 100 millisecond, stim_period = 1000 millisecond, stim_duration = 5 millisecond, stim_amplitude = 9.5 microA per microF
  i_Stim = {-stim_amplitude if time - floor(time / stim_period) * stim_period >= stim_start and time - floor(time / stim_period) * stim_period <= stim_start + stim_duration; otherwise 0}
  d(V)/dtime = -(i_Na + i_Nab + i_NaK + i_Kr + i_Ks + i_tos + i_tof + i_K1 + i_NaCa + i_Cl_Ca + i_Clb + i_CaL + i_Cab + i_Cap + i_Kp + i_Stim)
Component model_parameters
  values: Ko = 5.4 millimolar, Nao = 140 millimolar, Cao = 1.8 millimolar, Clo = 150 millimolar, Ki = 135 millimolar, Mgi = 1 millimolar, Cli = 15 millimolar, Rgas = 8314.3 joule per kilomole kelvin, T = 310 kelvin, F = 96485 coulomb per mole, Cm = 1.381e-10 farad, cell_length = 100 micrometre, cell_radius = 10.25 micrometre
  Vol_Cell = 3.14159 * (cell_radius / 1000)^2 * cell_length / 1000^3
  Vol_SR = 0.035 * Vol_Cell
  Vol_SL = 0.02 * Vol_Cell
  Vol_jct = 0.0539 * 0.01 * Vol_Cell
  Vol_myo = 0.65 * Vol_Cell
Component reversal_potentials
  E_Na_jct = R * T / F * ln(Nao / Na_jct)
  E_Na_SL = R * T / F * ln(Nao / Na_SL)
  E_Ca_jct = R * T / (2 * F) * ln(Cao / Ca_jct)
  E_Ca_SL = R * T / (2 * F) * ln(Cao / Ca_SL)
  E_K = R * T / F * ln(Ko / Ki)
  E_Cl = R * T / F * ln(Cli / Clo)
Component INa
  values: G_INa = 16 milliS per microF, Fx_Na_jct = 0.11, Fx_Na_SL = 0.89
  openProb = m^3 * h * j
  i_Na_jct = Fx_Na_jct * G_INa * openProb * (V - E_Na_jct)
  i_Na_SL = Fx_Na_SL * G_INa * openProb * (V - E_Na_SL)
  i_Na = i_Na_jct + i_Na_SL
Component INa_h_gate
  values: h = 0.9867
  alpha_h = {0.135 * exp((80 + V) / (-6.8)) if V < -40; otherwise 0}
  beta_h = {3.56 * exp(0.079 * V) + 310000 * exp(0.35 * V) if V < -40; otherwise 1 / (0.13 * (1 + exp((V + 10.66) / (-11.1))))}
  d(h)/dtime = alpha_h * (1 - h) - beta_h * h
Component INa_j_gate
  values: j = 0.991562
  alpha_j = {((-127140) * exp(0.2444 * V) - 3.474e-05 * exp((-0.04391) * V)) * (V + 37.78) / 1 / (1 + exp(0.311 * (V + 79.23))) if V < -40; otherwise 0}
  beta_j = {0.1212 * exp((-0.01052) * V) / (1 + exp((-0.1378) * (V + 40.14))) if V < -40; otherwise 0.3 * exp((-2.535e-07) * V) / (1 + exp((-0.1) * (V + 32)))}
  d(j)/dtime = alpha_j * (1 - j) - beta_j * j
Component INa_m_gate
  values: m = 0.00140563
  alpha_m = 0.32 * (V + 47.13) / 1 / (1 - exp((-0.1) * (V + 47.13)))
  beta_m = 0.08 * exp((-V) / 11)
  d(m)/dtime = alpha_m * (1 - m) - beta_m * m
Component INab
  values: G_NaBk = 0.000297 milliS per microF, Fx_NaBk_jct = 0.11, Fx_NaBk_SL = 0.89
  i_Nab_jct = Fx_NaBk_jct * G_NaBk * (V - E_Na_jct)
  i_Nab_SL = Fx_NaBk_SL * G_NaBk * (V - E_Na_SL)
  i_Nab = i_Nab_jct + i_Nab_SL
Component INaK
  values: H_NaK = 4, Km_Nai = 11 millimolar, Km_Ko = 1.5 millimolar, I_NaK_max = 1.90719 microA per microF, Fx_NaK_jct = 0.11, Fx_NaK_SL = 0.89
  sigma = (exp(Nao / 67.3) - 1) / 7
  f_NaK = 1 / (1 + 0.1245 * exp((-0.1) * V * F / (R * T)) + 0.0365 * sigma * exp((-V) * F / (R * T)))
  i_NaK_jct = Fx_NaK_jct * I_NaK_max * f_NaK / (1 + (Km_Nai / Na_jct)^H_NaK) * Ko / (Ko + Km_Ko)
  i_NaK_SL = Fx_NaK_SL * I_NaK_max * f_NaK / (1 + (Km_Nai / Na_SL)^H_NaK) * Ko / (Ko + Km_Ko)
  i_NaK = i_NaK_jct + i_NaK_SL
Component IKr
  G_IKr = 0.03 * sqrt(Ko / 5.4)
  i_Kr = G_IKr * Xr * Rr * (V - E_K)
Component IKr_Xr_gate
  values: Xr = 0.00864139
  d(Xr)/dtime = (Xr_infinity - Xr) / tau_Xr
  Xr_infinity = 1 / (1 + exp((-(50 + V)) / 7.5))
  tau_Xr = 1 / (0.00138 * (V + 7) / (1 - exp((-0.123) * (V + 7))) + 0.00061 * (V + 10) / (exp(0.145 * (V + 10)) - 1))
Component IKr_Rr_gate
  Rr = 1 / (1 + exp((33 + V) / 22.4))
Component IKs
  values: Fx_Ks_jct = 0.11, Fx_Ks_SL = 0.89, pKNa = 0.01833
  pCa_jct = -log10(Ca_jct / 1) + 3
  pCa_SL = -log10(Ca_SL / 1) + 3
  G_Ks_jct = 0.07 * (0.057 + 0.19 / (1 + exp((-7.2 + pCa_jct) / 0.6)))
  G_Ks_SL = 0.07 * (0.057 + 0.19 / (1 + exp((-7.2 + pCa_SL) / 0.6)))
  E_Ks = R * T / F * ln((Ko + pKNa * Nao) / (Ki + pKNa * Nai))
  i_Ks_jct = Fx_Ks_jct * G_Ks_jct * Xs^2 * (V - E_Ks)
  i_Ks_SL = Fx_Ks_SL * G_Ks_SL * Xs^2 * (V - E_Ks)
  i_Ks = i_Ks_jct + i_Ks_SL
Component IKs_Xs_gate
  values: Xs = 0.00541203
  d(Xs)/dtime = (Xs_infinity - Xs) / tau_Xs
  Xs_infinity = 1 / (1 + exp((-(V - 1.5)) / 16.7))
  tau_Xs = 1 / (7.19e-05 * (V + 30) / (1 - exp((-0.148) * (V + 30))) + 0.000131 * (V + 30) / (-1 + exp(0.0687 * (V + 30))))
Component IKp
  values: g_Kp = 0.001 milliS per microF
  i_Kp = g_Kp * (V - E_K) / (1 + exp(7.488 - V / 5.98))
Component Itos
  values: G_tos = 0.06 milliS per microF
  i_tos = G_tos * X_tos * (Y_tos + 0.5 * R_tos) * (V - E_K)
Component Itos_X_gate
  values: X_tos = 0.00405157
  d(X_tos)/dtime = (X_tos_infinity - X_tos) / tau_X_tos
  X_tos_infinity = 1 / (1 + exp((-(V + 3)) / 15))
  tau_X_tos = 9 / (1 + exp((V + 3) / 15)) + 0.5
Component Itos_Y_gate
  values: Y_tos = 0.994551
  d(Y_tos)/dtime = (Y_tos_infinity - Y_tos) / tau_Y_tos
  Y_tos_infinity = 1 / (1 + exp((V + 33.5) / 10))
  tau_Y_tos = 3000 / (1 + exp((V + 60) / 10)) + 30
Component Itos_R_gate
  values: R_tos = 0.9946
  R_tos_infinity = 1 / (1 + exp((V + 33.5) / 10))
  tau_R_tos = 2800 / (1 + exp((V + 60) / 10)) + 220
  d(R_tos)/dtime = (R_tos_infinity - R_tos) / tau_R_tos
Component Itof
  values: G_tof = 0.02 milliS per microF
  i_tof = G_tof * X_tof * Y_tof * (V - E_K)
Component Itof_X_gate
  values: X_tof = 0.00405157
  d(X_tof)/dtime = (X_tof_infinity - X_tof) / tau_X_tof
  X_tof_infinity = 1 / (1 + exp((-(V + 3)) / 15))
  tau_X_tof = 3.5 * exp(-(V / 30)^2) + 1.5
Component Itof_Y_gate
  values: Y_tof = 0.994551
  d(Y_tof)/dtime = (Y_tof_infinity - Y_tof) / tau_Y_tof
  Y_tof_infinity = 1 / (1 + exp((V + 33.5) / 10))
  tau_Y_tof = 20 / (1 + exp((V + 33.5) / 10)) + 20
Component IK1
  G_K1 = 0.9 * sqrt(Ko / 5.4)
  i_K1 = G_K1 * K1_infinity * (V - E_K)
Component IK1_K1_gate
  K1_infinity = alpha_K1 / (alpha_K1 + beta_K1)
  alpha_K1 = 1.02 / (1 + exp(0.2385 * (V - (E_K + 59.215))))
  beta_K1 = (0.49124 * exp(0.08032 * (V - E_K + 5.476)) + 1 * exp(0.06175 * (V - (E_K + 594.31)))) / (1 + exp((-0.5143) * (V - E_K + 4.753)))
Component ICl_Ca
  values: G_Cl = 0.109625 milliS per microF, Kd_ClCa = 0.1 millimolar, Fx_Cl_jct = 0.11, Fx_Cl_SL = 0.89
  i_Cl_Ca = G_Cl * (V - E_Cl) * (Fx_Cl_jct / (1 + Kd_ClCa / Ca_jct) + Fx_Cl_SL / (1 + Kd_ClCa / Ca_SL))
Component IClb
  values: G_ClBk = 0.009 milliS per microF
  i_Clb = G_ClBk * (V - E_Cl)
Component ICaL
  values: PCa = 0.00054 litre per farad millisecond, PNa = 1.5e-08 litre per farad millisecond, PK = 2.7e-07 litre per farad millisecond, Fx_ICaL_jct = 0.9, Fx_ICaL_SL = 0.1, gamma_Cai = 0.341, gamma_Cao = 0.341, gamma_Nai = 0.75, gamma_Nao = 0.75, gamma_Ki = 0.75, gamma_Ko = 0.75, Q10_CaL = 1.8
  Q_CaL = Q10_CaL^((T - 310) / 10)
  temp = 0.45 * d * f * Q_CaL * V * F^2 / (R * T)
  i_CaL_Ca_jct = temp * fCa_jct * Fx_ICaL_jct * PCa * 4 * (gamma_Cai * Ca_jct * exp(2 * V * F / (R * T)) - gamma_Cao * Cao) / (exp(2 * V * F / (R * T)) - 1)
  i_CaL_Na_jct = temp * fCa_jct * Fx_ICaL_jct * PNa * (gamma_Nai * Na_jct * exp(V * F / (R * T)) - gamma_Nao * Nao) / (exp(V * F / (R * T)) - 1)
  i_CaL_Ca_SL = temp * fCa_SL * Fx_ICaL_SL * PCa * 4 * (gamma_Cai * Ca_SL * exp(2 * V * F / (R * T)) - gamma_Cao * Cao) / (exp(2 * V * F / (R * T)) - 1)
  i_CaL_Na_SL = temp * fCa_SL * Fx_ICaL_SL * PNa * (gamma_Nai * Na_SL * exp(V * F / (R * T)) - gamma_Nao * Nao) / (exp(V * F / (R * T)) - 1)
  i_CaL_K = temp * (fCa_SL * Fx_ICaL_SL + fCa_jct * Fx_ICaL_jct) * PK * (gamma_Ki * Ki * exp(V * F / (R * T)) - gamma_Ko * Ko) / (exp(V * F / (R * T)) - 1)
  i_CaL = i_CaL_Ca_SL + i_CaL_Ca_jct + i_CaL_Na_SL + i_CaL_Na_jct + i_CaL_K
Component ICaL_d_gate
  values: d = 7.17566e-06
  d_infinity = 1 / (1 + exp((-(V + 14.5)) / 6))
  tau_d = 1 * d_infinity * (1 - exp((-(V + 14.5)) / 6)) / (0.035 * (V + 14.5))
  d(d)/dtime = (d_infinity - d) / tau_d
Component ICaL_f_gate
  values: f = 1.00068
  f_infinity = 1 / (1 + exp((V + 35.06) / 3.6)) + 0.6 / (1 + exp((50 - V) / 20))
  tau_f = 1 / (0.0197 * exp(-(0.0337 * (V + 14.5))^2) + 0.02)
  d(f)/dtime = (f_infinity - f) / tau_f
Component ICaL_fCa_gate
  values: fCaB_SL = 0.0145261, fCaB_jct = 0.0242199
  fCa_SL = 1 - fCaB_SL
  fCa_jct = 1 - fCaB_jct
  d(fCaB_SL)/dtime = 1.7 * Ca_SL * (1 - fCaB_SL) - 0.0119 * fCaB_SL
  d(fCaB_jct)/dtime = 1.7 * Ca_jct * (1 - fCaB_jct) - 0.0119 * fCaB_jct
Component INaCa
  values: V_max = 9 microA per microF, Fx_NCX_jct = 0.11, Fx_NCX_SL = 0.89, Q10_NCX = 1.57, K_mNai = 12.29 millimolar, K_mCao = 1.3 millimolar, K_mNao = 87.5 millimolar, K_mCai = 0.00359 millimolar, Kd_act = 0.000256 millimolar, ksat = 0.27, eta = 0.35, HNa = 3
  temp_jct = (exp(eta * V * F / (R * T)) * Na_jct^HNa * Cao - exp((eta - 1) * V * F / (R * T)) * Nao^HNa * Ca_jct) / (1 + ksat * exp((eta - 1) * V * F / (R * T)))
  temp_SL = (exp(eta * V * F / (R * T)) * Na_SL^HNa * Cao - exp((eta - 1) * V * F / (R * T)) * Nao^HNa * Ca_SL) / (1 + ksat * exp((eta - 1) * V * F / (R * T)))
  Q_NCX = Q10_NCX^((T - 310) / 10)
  Ka_SL = 1 / (1 + (Kd_act / Ca_SL)^3)
  Ka_jct = 1 / (1 + (Kd_act / Ca_jct)^3)
  i_NaCa_jct = Fx_NCX_jct * V_max * Ka_jct * Q_NCX * temp_jct / (K_mCai * Nao^HNa * (1 + (Na_jct / K_mNai)^HNa) + K_mNao^HNa * Ca_jct * (1 + Ca_jct / K_mCai) + K_mCao * Na_jct^HNa + Na_jct^HNa * Cao + Nao^HNa * Ca_jct)
  i_NaCa_SL = Fx_NCX_SL * V_max * Ka_SL * Q_NCX * temp_SL / (K_mCai * Nao^HNa * (1 + (Na_SL / K_mNai)^HNa) + K_mNao^HNa * Ca_SL * (1 + Ca_SL / K_mCai) + K_mCao * Na_SL^HNa + Na_SL^HNa * Cao + Nao^HNa * Ca_SL)
  i_NaCa = i_NaCa_jct + i_NaCa_SL
Component ICap
  values: Fx_SLCaP_jct = 0.11, Fx_SLCaP_SL = 0.89, Q10_SLCaP = 2.35, Km = 0.0005 millimolar, H = 1.6, V_maxAF = 0.0673 microA per microF
  Q_SLCaP = Q10_SLCaP^((T - 310) / 10)
  i_Cap_jct = Q_SLCaP * V_maxAF * Fx_SLCaP_jct / (1 + (Km / Ca_jct)^H)
  i_Cap_SL = Q_SLCaP * V_maxAF * Fx_SLCaP_SL / (1 + (Km / Ca_SL)^H)
  i_Cap = i_Cap_jct + i_Cap_SL
Component ICab
  values: G_CaBk = 0.0002513 milliS per microF, Fx_CaBk_jct = 0.11, Fx_CaBk_SL = 0.89
  i_Cab_jct = G_CaBk * Fx_CaBk_jct * (V - E_Ca_jct)
  i_Cab_SL = G_CaBk * Fx_CaBk_SL * (V - E_Ca_SL)
  i_Cab = i_Cab_SL + i_Cab_jct
Component Jrel_SR
  values: Max_SR = 15, Min_SR = 1, EC50_SR = 0.45 millimolar, R = 0.888433, I = 1.02427e-07, O = 8.15663e-07, ks = 25 per millisecond, koCa = 10 per millimolar2 per millisecond, kom = 0.06 per millisecond, kiCa = 0.5 per millimolar per millisecond, kim = 0.005 per millisecond, HSR = 2.5
  kCaSR = Max_SR - (Max_SR - Min_SR) / (1 + (EC50_SR / Ca_SR)^HSR)
  koSRCa = koCa / kCaSR
  kiSRCa = kiCa * kCaSR
  RI = 1 - R - O - I
  d(R)/dtime = kim * RI - kiSRCa * Ca_jct * R - (koSRCa * Ca_jct^2 * R - kom * O)
  d(O)/dtime = koSRCa * Ca_jct^2 * R - kom * O - (kiSRCa * Ca_jct * O - kim * I)
  d(I)/dtime = kiSRCa * Ca_jct * O - kim * I - (kom * I - koSRCa * Ca_jct^2 * RI)
  j_rel_SR = ks * O * (Ca_SR - Ca_jct)
Component Jleak_SR
  values: KSRleak = 5.348e-06 per millisecond
  j_leak_SR = KSRleak * (Ca_SR - Ca_jct)
Component Jpump_SR
  values: V_max = 0.0053114 millimolar per millisecond, Q10_SRCaP = 2.6, Kmf = 0.000246 millimolar, Kmr = 1.7 millimolar, H = 1.787
  Q_SRCaP = Q10_SRCaP^((T - 310) / 10)
  j_pump_SR = Q_SRCaP * V_max * ((Cai / Kmf)^H - (Ca_SR / Kmr)^H) / (1 + (Cai / Kmf)^H + (Ca_SR / Kmr)^H)
Component ion_diffusion
  J_Na_jct_SL = (Na_jct - Na_SL) * 1.8313e-14
  J_Na_SL_myo = (Na_SL - Nai) * 1.6386e-12
  J_Ca_jct_SL = (Ca_jct - Ca_SL) * 8.2413e-13
  J_Ca_SL_myo = (Ca_SL - Cai) * 3.7243e-12
Component Na_buffer
  values: Na_SL = 8.80733 millimolar, Na_jct = 8.80329 millimolar, Na_SL_buf = 0.772085 millimolar, Na_jct_buf = 3.53989 millimolar, Nai = 8.80853 millimolar, Bmax_SL = 1.65 millimolar, Bmax_jct = 7.561 millimolar, kon = 0.0001 per millimolar per millisecond, koff = 0.001 per millisecond
  dNa_jct_buf = kon * Na_jct * (Bmax_jct - Na_jct_buf) - koff * Na_jct_buf
  dNa_SL_buf = kon * Na_SL * (Bmax_SL - Na_SL_buf) - koff * Na_SL_buf
  d(Na_jct_buf)/dtime = dNa_jct_buf
  d(Na_SL_buf)/dtime = dNa_SL_buf
  d(Na_jct)/dtime = (-Cm) * (i_Na_jct + 3 * i_NaCa_jct + i_Nab_jct + 3 * i_NaK_jct + i_CaL_Na_jct) / (Vol_jct * F) - J_Na_jct_SL / Vol_jct - dNa_jct_buf
  d(Na_SL)/dtime = (-Cm) * (i_Na_SL + 3 * i_NaCa_SL + i_Nab_SL + 3 * i_NaK_SL + i_CaL_Na_SL) / (Vol_SL * F) + (J_Na_jct_SL - J_Na_SL_myo) / Vol_SL - dNa_SL_buf
  d(Nai)/dtime = J_Na_SL_myo / Vol_myo
Component Ca_buffer
  values: Ca_SR = 0.55452 millimolar, Ca_SL = 0.000103181 millimolar, Ca_jct = 0.000173748 millimolar, Cai = 8.5974e-05 millimolar, Ca_SLB_SL = 0.111036 millimolar, Ca_SLB_jct = 0.00956636 millimolar, Ca_SLHigh_SL = 0.0729738 millimolar, Ca_SLHigh_jct = 0.00734789 millimolar, Ca_Calsequestrin = 1.24299 millimolar, Bmax_SLB_SL = 0.0374 millimolar, Bmax_SLB_jct = 0.0046 millimolar, Bmax_SLHigh_SL = 0.0134 millimolar, Bmax_SLHigh_jct = 0.00165 millimolar, Bmax_Calsequestrin = 0.14 millimolar, kon_SL = 100 per millimolar per millisecond, kon_Calsequestrin = 100 per millimolar per millisecond, koff_SLB = 1.3 per millisecond, koff_SLHigh = 0.03 per millisecond, koff_Calsequestrin = 65 per millisecond
  dCalsequestrin = kon_Calsequestrin * Ca_SR * (Bmax_Calsequestrin * Vol_myo / Vol_SR - Ca_Calsequestrin) - koff_Calsequestrin * Ca_Calsequestrin
  d(Ca_Calsequestrin)/dtime = dCalsequestrin
  dCa_SLB_SL = kon_SL * Ca_SL * (Bmax_SLB_SL * Vol_myo / Vol_SL - Ca_SLB_SL) - koff_SLB * Ca_SLB_SL
  dCa_SLB_jct = kon_SL * Ca_jct * (Bmax_SLB_jct * 0.1 * Vol_myo / Vol_jct - Ca_SLB_jct) - koff_SLB * Ca_SLB_jct
  dCa_SLHigh_SL = kon_SL * Ca_SL * (Bmax_SLHigh_SL * Vol_myo / Vol_SL - Ca_SLHigh_SL) - koff_SLHigh * Ca_SLHigh_SL
  dCa_SLHigh_jct = kon_SL * Ca_jct * (Bmax_SLHigh_jct * 0.1 * Vol_myo / Vol_jct - Ca_SLHigh_jct) - koff_SLHigh * Ca_SLHigh_jct
  d(Ca_SLB_SL)/dtime = dCa_SLB_SL
  d(Ca_SLB_jct)/dtime = dCa_SLB_jct
  d(Ca_SLHigh_SL)/dtime = dCa_SLHigh_SL
  d(Ca_SLHigh_jct)/dtime = dCa_SLHigh_jct
  dCa_jct_tot_bound = dCa_SLB_jct + dCa_SLHigh_jct
  dCa_SL_tot_bound = dCa_SLB_SL + dCa_SLHigh_SL
  i_Ca_jct_tot = i_CaL_Ca_jct - 2 * i_NaCa_jct + i_Cab_jct + i_Cap_jct
  i_Ca_SL_tot = i_CaL_Ca_SL - 2 * i_NaCa_SL + i_Cab_SL + i_Cap_SL
  d(Ca_SR)/dtime = j_pump_SR - (j_leak_SR * Vol_myo / Vol_SR + j_rel_SR) - dCalsequestrin
  d(Ca_jct)/dtime = (-i_Ca_jct_tot) * Cm / (Vol_jct * 2 * F) - J_Ca_jct_SL / Vol_jct + j_rel_SR * Vol_SR / Vol_jct + j_leak_SR * Vol_myo / Vol_jct - 1 * dCa_jct_tot_bound
  d(Ca_SL)/dtime = (-i_Ca_SL_tot) * Cm / (Vol_SL * 2 * F) + (J_Ca_jct_SL - J_Ca_SL_myo) / Vol_SL - 1 * dCa_SL_tot_bound
  d(Cai)/dtime = (-j_pump_SR) * Vol_SR / Vol_myo + J_Ca_SL_myo / Vol_myo - 1 * dCa_cytosol_tot_bound
Component cytosolic_Ca_buffer
  values: Ca_TroponinC = 0.00877319 millimolar, Ca_TroponinC_Ca_Mg = 0.107828 millimolar, Mg_TroponinC_Ca_Mg = 0.01524 millimolar, Ca_Calmodulin = 0.000291192 millimolar, Ca_Myosin = 0.00129875 millimolar, Mg_Myosin = 0.138198 millimolar, Ca_SRB = 0.00214316 millimolar, Bmax_TroponinC = 0.07 millimolar, Bmax_TroponinC_Ca_Mg_Ca = 0.14 millimolar, Bmax_TroponinC_Ca_Mg_Mg = 0.14 millimolar, Bmax_Calmodulin = 0.024 millimolar, Bmax_Myosin_Ca = 0.14 millimolar, Bmax_Myosin_Mg = 0.14 millimolar, Bmax_SRB = 0.0171 millimolar, kon_TroponinC = 32.7 per millimolar per millisecond, kon_TroponinC_Ca_Mg_Ca = 2.37 per millimolar per millisecond, kon_TroponinC_Ca_Mg_Mg = 0.003 per millimolar per millisecond, kon_Calmodulin = 34 per millimolar per millisecond, kon_Myosin_Ca = 13.8 per millimolar per millisecond, kon_Myosin_Mg = 0.0157 per millimolar per millisecond, kon_SRB = 100 per millimolar per millisecond, koff_TroponinC = 0.0196 per millisecond, koff_TroponinC_Ca_Mg_Ca = 3.2e-05 per millisecond, koff_TroponinC_Ca_Mg_Mg = 0.00333 per millisecond, koff_Calmodulin = 0.238 per millisecond, koff_Myosin_Ca = 0.00046 per millisecond, koff_Myosin_Mg = 5.7e-05 per millisecond, koff_SRB = 0.06 per millisecond
  dCa_TroponinC = kon_TroponinC * Cai * (Bmax_TroponinC - Ca_TroponinC) - koff_TroponinC * Ca_TroponinC
  dCa_TroponinC_Ca_Mg = kon_TroponinC_Ca_Mg_Ca * Cai * (Bmax_TroponinC_Ca_Mg_Ca - (Ca_TroponinC_Ca_Mg + Mg_TroponinC_Ca_Mg)) - koff_TroponinC_Ca_Mg_Ca * Ca_TroponinC_Ca_Mg
  dMg_TroponinC_Ca_Mg = kon_TroponinC_Ca_Mg_Mg * Mgi * (Bmax_TroponinC_Ca_Mg_Mg - (Ca_TroponinC_Ca_Mg + Mg_TroponinC_Ca_Mg)) - koff_TroponinC_Ca_Mg_Mg * Mg_TroponinC_Ca_Mg
  dCa_Calmodulin = kon_Calmodulin * Cai * (Bmax_Calmodulin - Ca_Calmodulin) - koff_Calmodulin * Ca_Calmodulin
  dCa_Myosin = kon_Myosin_Ca * Cai * (Bmax_Myosin_Ca - (Ca_Myosin + Mg_Myosin)) - koff_Myosin_Ca * Ca_Myosin
  dMg_Myosin = kon_Myosin_Mg * Mgi * (Bmax_Myosin_Mg - (Ca_Myosin + Mg_Myosin)) - koff_Myosin_Mg * Mg_Myosin
  dCa_SRB = kon_SRB * Cai * (Bmax_SRB - Ca_SRB) - koff_SRB * Ca_SRB
  dCa_cytosol_tot_bound = dCa_TroponinC + dCa_TroponinC_Ca_Mg + dMg_TroponinC_Ca_Mg + dCa_Calmodulin + dCa_Myosin + dMg_Myosin + dCa_SRB
  d(Ca_TroponinC)/dtime = dCa_TroponinC
  d(Ca_TroponinC_Ca_Mg)/dtime = dCa_TroponinC_Ca_Mg
  d(Mg_TroponinC_Ca_Mg)/dtime = dMg_TroponinC_Ca_Mg
  d(Ca_Calmodulin)/dtime = dCa_Calmodulin
  d(Ca_Myosin)/dtime = dCa_Myosin
  d(Mg_Myosin)/dtime = dMg_Myosin
  d(Ca_SRB)/dtime = dCa_SRB

This is A mathematical treatment of integrated Ca dynamics within the ventricular myocyte (CellML model, repository huskeypm/wholecell).

Publication: PMID 15347581

This model runs in PCEnv, OpenCell and COR to recreate the published results. The units are consistent throughout. The model equations and output were checked using the original matlab code, and it currently recreates the Pace1 Stimulus protocol described.
ABSTRACT: We have developed a detailed mathematical model for Ca2+ handling and ionic currents in the rabbit ventricular myocyte. The objective was to develop a model that: 1), accurately reflects Ca-dependent Ca release; 2), uses realistic parameters, particularly those that concern Ca transport from the cytosol; 3), comes to steady state; 4), simulates basic excitation-contraction coupling phenomena; and 5), runs on a normal desktop computer. The model includes the following novel features: 1), the addition of a subsarcolemmal compartment to the other two commonly formulated cytosolic compartments (junctional and bulk) because ion channels in the membrane sense ion concentrations that differ from bulk; 2), the use of realistic cytosolic Ca buffering parameters; 3), a reversible sarcoplasmic reticulum (SR) Ca pump; 4), a scheme for Na-Ca exchange transport that is [Na]i dependent and allosterically regulated by [Ca]i; and 5), a practical model of SR Ca release including both inactivation/adaptation and SR Ca load dependence. The data describe normal electrical activity and Ca handling characteristics of the cardiac myocyte and the SR Ca load dependence of these processes. The model includes a realistic balance of Ca removal mechanisms (e.g., SR Ca pump versus Na-Ca exchange), and the phenomena of rest decay and frequency-dependent inotropy. A particular emphasis is placed upon reproducing the nonlinear dependence of gain and fractional SR Ca release upon SR Ca load. We conclude that this model is more robust than many previously existing models and reproduces many experimental results using parameters based largely on experimental measurements in myocytes.
The complete original paper reference is cited below:
A mathematical treatment of integrated Ca dynamics within the ventricular myocyte, Thomas R. Shannon, Fei Wang, Jose Puglisi, Christopher Weber and Donald M. Bers, 2004, Biophysical Journal, 87, 3351-3371. PubMed ID: 15347581